MNXR106152: Resistance-Nodulation-Cell Division (RND)

Reaction: hydrogencarbonate [side 1] + 2,4-dinitrophenyl-S-glutathione [side 1] + (4E,15E)-bilirubin IXalpha C8-beta-D-glucuronoside [side 2] = hydrogencarbonate [side 2] + 2,4-dinitrophenyl-S-glutathione [side 2] + (4E,15E)-bilirubin IXalpha C8-beta-D-glucuronoside [side 1]
Mass and charge balanced. Transport between compartments.
EC numbers: 2.A.60.1.5

The same reaction in each source database:
- BiGG r2255 (Resistance-Nodulation-Cell Division (RND)): Bicarbonate [extracellular] + Bilirubin monoglucuronide [cytosol] + S-glutathionyl-2-4-dinitrobenzene [extracellular] = Bicarbonate [cytosol] + Bilirubin monoglucuronide [extracellular] + S-glutathionyl-2-4-dinitrobenzene [cytosol]
